gamma-aminobutyric acid receptor subunit theta
KEGG ortholog K05192
Symbol: GABRQ

Pathways:
  Neuroactive ligand-receptor interaction (map04080)
  Neuroactive ligand signaling (map04082)
  Cadherin signaling (map04519)
  Retrograde endocannabinoid signaling (map04723)
  GABAergic synapse (map04727)
  map04900 (map04900)
  Morphine addiction (map05032)
  Nicotine addiction (map05033)

Functional classification:
  KEGG Orthology (KO) > Brite Hierarchies > Protein families: signaling and cellular processes > Ion channels
  Ion channels > Ligand-gated channels > GABA-A

Genes in model organisms:
  Homo sapiens (human): GABRQ
  Mus musculus (house mouse): Gabrq
  Rattus norvegicus (rat): Gabrq
  Danio rerio (zebrafish): gabrb4

Cross-references:
  GO: 0004890
  TC: 1.A.9.5

References:
  Bonnert TP et al. theta, a novel gamma-aminobutyric acid type A receptor subunit. Proc Natl Acad Sci U S A 96:9891-6 (1999) doi:10.1073/pnas.96.17.9891
